MNXR124092: urea carboxylase

Reaction: urea-1-carboxylate + 2 H(+) + ADP + phosphate = urea + CO2 + ATP + H2O
Mass and charge balanced.
EC numbers: 6.3.4.6 (urea carboxylase)

The same reaction in each source database:
- MetaCyc UREA-CARBOXYLASE-RXN: ATP + urea + CO2 + H2O => 2 H+ + ADP + phosphate + urea-1-carboxylate
- ModelSEED rxn12897 (urea carboxylase; ATP-urea amidolyase; UALase; UCA; UREA-CARBOXYLASE-RXN.c; Urea carboxylase; urea amidolyase; urea carboxylase (hydrolysing); urea:carbon-dioxide ligase (ADP-forming); urease (ATP-hydrolysing)): H2O + ATP + CO2 + Urea = ADP + Phosphate + 2 H+ + Allophanate
